Pathway figure: Summary of B
Paper: Global transcriptional analysis of Burkholderia pseudomallei high and low biofilm producers reveals insights into biofilm production and virulence. Chui-Yoke Chin, et al. BMC Genomics. 2015;16(1):471. PMC4474458, F7

Caption: Summary of B. pseudomallei genes that contribute to biofilm development. a In response to varied environmental signals, B. pseudomallei regulates the two-component signal (TCS) transduction system to adapt to environmental changes, by (b) transcribing genes that encode proteins involved in the alteration of surface components and components crucial to initiate attachment of planktonic bacterial cells to solid surfaces for microcolony formation. As the biofilm grows, an oxygen-limited environment forms. c The high biofilm producing B. pseudomallei strain utilises nitrate for anaerobic growth through the denitrification enzyme pathway. Arrow represents activator connection; solid lines represent direct activation; dashed lines represent indirect activation. The boxes and fonts highlighted in red depict the up-regulated biological processes and genes, respectively, while the box highlighted in green depicts the down-regulated biological processes
